A KEGG ortholog group

## Pathways
Thermogenesis (map04714)

## Functional classification
KEGG Orthology (KO) > Brite Hierarchies > Protein families: genetic information processing > Mitochondrial biogenesis
Mitochondrial biogenesis > Mitochondrial quality control factors > Mitochondrial respiratory chain complex assembly factors > Complex-IV assembly factors

Name of this ortholog: cytochrome c oxidase assembly factor 1
KEGG ortholog K18173
Symbol: COA1

## Genes in model organisms
Homo sapiens (human): COA1
Drosophila melanogaster (fruit fly): CG15653, CG31913
Saccharomyces cerevisiae (budding yeast): COA1
Danio rerio (zebrafish): coa1
Schizosaccharomyces pombe (fission yeast): coa1

## References
Mick DU et al. MITRAC links mitochondrial protein translocation to respiratory-chain assembly and translational regulation. Cell 151:1528-41 (2012) PMID:23260140
